Organism: Homo sapiens
Source: DisGeNet, disease

Members (6):
ATXN7, CLN6, TSEN2, TSEN34, TSEN54, TTPA

Category: Metamorphopsia